Organism: Streptomyces coelicolor (strain ATCC BAA-471 / A3(2) / M145)

Sub-pathway: (R)-pantoate from 3-methyl-2-oxobutanoate
Step 1 of 2: 3-methyl-2-oxobutanoate hydroxymethyltransferase, gene panB (SCO2256), UniProt Q9RKS2, EC 2.1.2.11
  (6R)-5,10-methylene-5,6,7,8-tetrahydrofolate + 3-methyl-2-oxobutanoate + H2O = 2-dehydropantoate + (6S)-5,6,7,8-tetrahydrofolate [RHEA:11824]
  Cofactors: Mg(2+)
  Location: Cytoplasm
  Function: Catalyzes the reversible reaction in which hydroxymethyl group from 5,10-methylenetetrahydrofolate is transferred onto alpha-ketoisovalerate to form ketopantoate.
  Evidence for the pathway: by sequence model

Sub-pathway: beta-alanine from L-aspartate
Step 1 of 1: Aspartate 1-decarboxylase, gene panD (SCO0978), UniProt P58286, EC 4.1.1.11
  L-aspartate + H(+) = beta-alanine + CO2 [RHEA:19497]
  Cofactors: pyruvate
  Location: Cytoplasm
  Evidence for the pathway: by sequence model

Sub-pathway: (R)-pantothenate from (R)-pantoate and beta-alanine
Step 1 of 1: Pantothenate synthetase, gene panC (SCO3383), UniProt Q9X844, EC 6.3.2.1
  (R)-pantoate + beta-alanine + ATP = (R)-pantothenate + AMP + diphosphate + H(+) [RHEA:10912]
  Location: Cytoplasm
  Evidence for the pathway: by sequence model

Pathway: (R)-pantothenate biosynthesis (cofactor biosynthesis) in Streptomyces coelicolor (strain ATCC BAA-471 / A3(2) / M145).
